Curated chemical-gene interactions, Comparative Toxicogenomics Database (part 1 of 6)
Organism: Rattus norvegicus

The compound results in increased expression of mRNA:
- Anxa1, Anxa5, Apoe, B2m, C3, Cast, Cd48, Cd82, Cdh22, Cebpb, Clu, Col1a2, Col2a1, Crip2, Cryab, Csrp1, Cst6, Fdxr, Foxj1, Fth1, Gbp2, Gpx1, Gpx4, Gstm2, Hspb1, Ifi27, Lgals3, Mdk, Mgst1, Mt1a, Mt3, Ndrg2, Pcp4, Rab3b, Rps29, S100a10, S100a6, S100b, Slc2a1, Sst, Tf, Th, Timp1, Tmem176b, Tspo, Txnip, Urod, Zdhhc2 (PMID 15372504)
- Cdkn1a (PMID 20400526)
- Hmox1 (PMID 23022510)

The compound results in decreased expression of mRNA:
- Acsl4, Adgrl1, Ago2, Dusp6, Gsk3b, Hadha, Kidins220, Kif1b, Kif1c, Myo1e, Nrxn1, Pik3r1, Plk2, Pros1, Pthlh, Ptk2, Rgs8, Sdc2, Sec61g, Sftpc, Sox11 (PMID 15372504)
- Slc23a2 (PMID 19418264)

The compound results in increased expression of protein:
- Hmox1, Nfe2l2, Nqo1 (PMID 22008531)
- Cnn1, Myh11 (PMID 14639096)
- Nr4a2, Th (PMID 18772553)
- Cat (PMID 17512118)
- Sod3 (PMID 23027624)

The compound results in decreased expression of protein:
- Gfap, Map2, Nes (PMID 15372504)
- Th (PMID 25891525)

The compound results in increased activity of protein:
- Ache (PMID 19703495)
- Cat (PMID 18096215)
- Sod3 (PMID 23027624)

The compound deficiency results in increased expression of mRNA:
- Cxcl1 (PMID 16637227)
- Cyp1a2 (PMID 8269614)

The compound deficiency results in increased expression of protein:
- Cxcl1 (PMID 16637227)
- Cyp1a2 (PMID 8269614)

The compound affects the localization of protein:
- Nfe2l2, Sod3 (PMID 23027624)

The compound results in decreased activity of promoter:
- Apoa1 (PMID 16423621)

The compound results in decreased activity of protein:
- Cat (PMID 31005848)

The compound deficiency results in decreased expression of protein:
- Cyp2b2 (PMID 8269614)

The compound results in decreased secretion of protein:
- Lep (PMID 20400526)

The compound results in decreased expression of:
- Nos2 (PMID 19494560)

The compound affects the expression of protein:
- Vip (PMID 22127604)

Interactions in context:
- [the compound co-treated with Sesame Oil] inhibits the reaction [abamectin results in increased expression of ABCB1A mRNA] (PMID 31739238)
- the compound inhibits the reaction [abamectin results in increased expression of ABCB1A mRNA] (PMID 31739238)
- the compound inhibits the reaction [Fructose results in decreased expression of ABCC2 mRNA] (PMID 31005848)
- the compound inhibits the reaction [Fructose results in decreased expression of ABCC2 protein] (PMID 31005848)
- [alpha-Tocopherol co-treated with the compound] inhibits the reaction [sodium arsenite results in increased expression of ACAP1 mRNA] (PMID 39325335)
- the compound inhibits the reaction [Chlorodiphenyl (54% Chlorine) results in decreased activity of ACHE protein] (PMID 16248992)
- the compound inhibits the reaction [Scopolamine results in decreased activity of ACHE protein] (PMID 11814146)
- the compound inhibits the reaction [Sodium Benzoate results in increased activity of ACHE protein] (PMID 35187746)
- [Dexamethasone co-treated with the compound] results in increased expression of ACHE mRNA (PMID 27019979)
- [Dexamethasone co-treated with the compound] results in increased expression of and results in increased activity of ACHE protein (PMID 27019979)
- [Zinc co-treated with Vitamin E co-treated with the compound] inhibits the reaction [sodium arsenite results in increased activity of ACHE protein] (PMID 23619517)
- [the compound co-treated with ferrous sulfate] results in increased expression of ACTA2 protein (PMID 7593635)
- [the compound co-treated with alpha-Tocopherol] inhibits the reaction [sodium arsenite results in increased expression of ADAM30 mRNA] (PMID 37704839)
- the compound inhibits the reaction [Cadmium Chloride results in decreased secretion of ADIPOQ protein] (PMID 38284084)
- the compound inhibits the reaction [AGT protein modified form results in decreased hydroxylation of HIF1A protein] (PMID 20881940)
- the compound inhibits the reaction [AGT protein modified form results in increased expression of TIMP1 protein] (PMID 20881940)
- the compound inhibits the reaction [Cadmium Chloride results in increased expression of AGTR1B mRNA] (PMID 38284084)
- [the compound co-treated with Vitamin E] inhibits the reaction [Diethylhexyl Phthalate results in decreased phosphorylation of AKT1 protein] (PMID 21911000)
- the compound inhibits the reaction [Potassium Dichromate results in decreased phosphorylation of AKT1 protein] (PMID 21262251)
- [the compound co-treated with alpha-Tocopherol] inhibits the reaction [sodium arsenite results in increased expression of ALPL mRNA] (PMID 37704839)
- [alpha-Tocopherol co-treated with the compound] inhibits the reaction [sodium arsenite results in increased expression of ANXA2 mRNA] (PMID 39325335)
- APP protein modified form results in decreased abundance of the compound (PMID 25654502)
- the compound inhibits the reaction [APP protein modified form results in increased abundance of Reactive Oxygen Species] (PMID 15030205)
- Resveratrol inhibits the reaction [APP protein modified form results in decreased abundance of the compound] (PMID 25654502)
- [alpha-Tocopherol co-treated with the compound] inhibits the reaction [sodium arsenite results in decreased expression of ARHGDIA mRNA] (PMID 39325335)
- the compound inhibits the reaction [Potassium Dichromate affects the localization of BAD protein] (PMID 21262251)
- the compound inhibits the reaction [Potassium Dichromate results in decreased phosphorylation of BAD protein] (PMID 21262251)
- the compound inhibits the reaction [Potassium Dichromate results in increased expression of BAD protein] (PMID 21262251)
- [the compound co-treated with alpha-Tocopherol] inhibits the reaction [sodium arsenite results in increased expression of BAX protein] (PMID 37704839)
- the compound inhibits the reaction [Humic Substances results in increased expression of BAX protein] (PMID 18683188)
- the compound inhibits the reaction [lead acetate results in increased expression of BAX protein] (PMID 17959157)
- the compound inhibits the reaction [Potassium Dichromate affects the localization of BAX protein] (PMID 21262251)
- the compound inhibits the reaction [Potassium Dichromate results in increased expression of BAX protein] (PMID 21262251)
- the compound inhibits the reaction [Streptozocin results in increased expression of BAX protein] (PMID 18758938)
- [alpha-Tocopherol co-treated with the compound] inhibits the reaction [Arsenic Trioxide results in decreased expression of BCL2 mRNA] (PMID 29297235)
- [the compound co-treated with alpha-Tocopherol] inhibits the reaction [sodium arsenite results in decreased expression of BCL2 protein] (PMID 37704839)
- the compound inhibits the reaction [Humic Substances results in decreased expression of BCL2 protein] (PMID 18683188)
- the compound inhibits the reaction [Potassium Dichromate results in decreased expression of BCL2 protein] (PMID 21262251)
- the compound inhibits the reaction [Streptozocin results in decreased expression of BCL2 protein] (PMID 18758938)
- the compound promotes the reaction [lead acetate results in increased expression of BCL2 protein] (PMID 17959157)
- the compound inhibits the reaction [Potassium Dichromate results in decreased expression of BCL2L1 protein] (PMID 21262251)
- the compound inhibits the reaction [Streptozocin results in decreased expression of BCL2L1 protein] (PMID 18758938)
- the compound inhibits the reaction [Oxidants inhibits the reaction [BCO1 protein results in increased oxidation of beta Carotene]] (PMID 9526112)
- [beta-glycerophosphoric acid co-treated with the compound co-treated with Dexamethasone] affects the expression of BGLAP mRNA (PMID 27028516)
- Hydrogen Peroxide affects the reaction [[beta-glycerophosphoric acid co-treated with the compound co-treated with Dexamethasone] affects the expression of BGLAP mRNA] (PMID 27028516)
- Quercetin affects the reaction [Hydrogen Peroxide affects the reaction [[beta-glycerophosphoric acid co-treated with the compound co-treated with Dexamethasone] affects the expression of BGLAP mRNA]] (PMID 27028516)
- [the compound co-treated with beta-glycerophosphoric acid] results in increased expression of BMP1 mRNA (PMID 15994055)
- [the compound co-treated with beta-glycerophosphoric acid] results in increased expression of BMP2 mRNA (PMID 15994055)
- [the compound co-treated with beta-glycerophosphoric acid] results in increased expression of BMP2 protein (PMID 27387537)
- Dexamethasone inhibits the reaction [[the compound co-treated with beta-glycerophosphoric acid] results in increased expression of BMP2 protein] (PMID 27387537)
- ginsenoside Rg3 inhibits the reaction [Dexamethasone inhibits the reaction [[the compound co-treated with beta-glycerophosphoric acid] results in increased expression of BMP2 protein]] (PMID 27387537)
- NOG protein inhibits the reaction [ginsenoside Rg3 inhibits the reaction [Dexamethasone inhibits the reaction [[the compound co-treated with beta-glycerophosphoric acid] results in increased expression of BMP2 protein]]] (PMID 27387537)
- [the compound co-treated with beta-glycerophosphoric acid] results in increased expression of BMP3 mRNA (PMID 15994055)
- [the compound co-treated with beta-glycerophosphoric acid] results in increased expression of BMP7 mRNA (PMID 15994055)
- [the compound co-treated with beta-glycerophosphoric acid] results in increased expression of BMPR1A protein (PMID 27387537)
- Dexamethasone inhibits the reaction [[the compound co-treated with beta-glycerophosphoric acid] results in increased expression of BMPR1A protein] (PMID 27387537)
- ginsenoside Rg3 inhibits the reaction [Dexamethasone inhibits the reaction [[the compound co-treated with beta-glycerophosphoric acid] results in increased expression of BMPR1A protein]] (PMID 27387537)
- NOG protein inhibits the reaction [ginsenoside Rg3 inhibits the reaction [Dexamethasone inhibits the reaction [[the compound co-treated with beta-glycerophosphoric acid] results in increased expression of BMPR1A protein]]] (PMID 27387537)
- the compound inhibits the reaction [[lead acetate results in increased abundance of Lead] which results in decreased expression of CALB2 protein] (PMID 31708536)
- [the compound co-treated with alpha-Tocopherol] inhibits the reaction [sodium arsenite results in decreased expression of CAMK2D mRNA] (PMID 37704839)
- the compound inhibits the reaction [Norepinephrine results in increased activity of CASP2 protein] (PMID 15158148)
- [the compound co-treated with alpha-Tocopherol] inhibits the reaction [sodium arsenite results in increased cleavage of CASP3 protein] (PMID 37704839)
- [the compound co-treated with Sesame Oil] inhibits the reaction [abamectin results in increased expression of CASP3 protein] (PMID 31739238)
- the compound inhibits the reaction [abamectin results in increased expression of CASP3 protein] (PMID 31739238)
- the compound inhibits the reaction [Arsenic results in increased activity of CASP3 protein] (PMID 24295472)
- the compound inhibits the reaction [Arsenic Trioxide results in increased activity of CASP3 protein] (PMID 20356860)
- the compound inhibits the reaction [Norepinephrine results in increased activity of CASP3 protein] (PMID 15158148)
- the compound inhibits the reaction [Potassium Dichromate results in increased cleavage of CASP3 protein] (PMID 21262251)
- the compound inhibits the reaction [Sodium Benzoate results in increased expression of CASP3 protein] (PMID 35187746)
- the compound inhibits the reaction [[sodium bisulfite co-treated with sodium sulfite] results in increased cleavage of CASP3 protein] (PMID 21873648)
- the compound inhibits the reaction [Streptozocin results in increased activity of CASP3 protein] (PMID 18758938)
- [Vitamin E co-treated with the compound] inhibits the reaction [Dichlorvos results in increased activity of CASP3 protein] (PMID 16973328)
- the compound inhibits the reaction [[kojic acid co-treated with Diethylnitrosamine] results in increased expression of CASP4 mRNA] (PMID 18544905)
- the compound inhibits the reaction [Norepinephrine results in increased activity of CASP6 protein] (PMID 15158148)
- [the compound co-treated with INS1 protein] results in increased expression of CASP8 mRNA (PMID 20400526)
- [the compound co-treated with kojic acid co-treated with Diethylnitrosamine] results in decreased expression of CASP8 mRNA (PMID 18544905)
- the compound inhibits the reaction [Norepinephrine results in increased activity of CASP9 protein] (PMID 15158148)
- [Selenium co-treated with retinol acetate co-treated with the compound co-treated with alpha-Tocopherol] inhibits the reaction [Cadmium results in increased expression of CASP9 mRNA] (PMID 33372294)
- [Vitamin E co-treated with the compound] inhibits the reaction [Dichlorvos results in increased activity of CASP9 protein] (PMID 16973328)
- 2-aminoethoxydiphenyl borate inhibits the reaction [the compound inhibits the reaction [Dibutyl Phthalate results in decreased expression of CAT mRNA]] (PMID 32028152)
- [the compound co-treated with alpha-Tocopherol] inhibits the reaction [sodium arsenite results in decreased activity of CAT protein] (PMID 37704839)
- [the compound co-treated with beta Carotene co-treated with alpha-Tocopherol co-treated with Sodium Selenite] inhibits the reaction [Galactosamine results in increased activity of CAT protein] (PMID 31022331)
- [the compound co-treated with Lead] results in increased expression of CAT protein (PMID 22056337)
- [the compound co-treated with Sesame Oil] inhibits the reaction [abamectin results in increased activity of CAT protein] (PMID 31739238)
- [the compound co-treated with sodium arsenite] results in increased activity of CAT protein (PMID 12540038)
- the compound inhibits the reaction [abamectin results in increased activity of CAT protein] (PMID 31739238)
- the compound inhibits the reaction [Arsenic results in decreased activity of CAT protein] (PMID 24295472)
- the compound inhibits the reaction [barium chloride results in decreased activity of CAT protein] (PMID 27941167)
- the compound inhibits the reaction [bisphenol A results in decreased activity of CAT protein] (PMID 12767684)
- the compound inhibits the reaction [Cadmium results in decreased activity of CAT protein] (PMID 22008531)
- the compound inhibits the reaction [Carbon Tetrachloride results in decreased activity of CAT protein] (PMID 30676168)
- the compound inhibits the reaction [Chlorodiphenyl (54% Chlorine) results in decreased activity of CAT protein] (PMID 16248992, 16298753)
- the compound inhibits the reaction [chromium hexavalent ion results in decreased activity of CAT protein] (PMID 17822687)
- the compound inhibits the reaction [Cisplatin results in decreased activity of CAT protein] (PMID 21310208)
- the compound inhibits the reaction [Cyclosporine results in decreased activity of CAT protein] (PMID 19391111)
- the compound inhibits the reaction [Dibutyl Phthalate results in decreased expression of CAT mRNA] (PMID 28415704, 32028152)
- the compound inhibits the reaction [Food Additives affects the activity of CAT protein] (PMID 16758767)
- the compound inhibits the reaction [Indomethacin results in increased activity of CAT protein] (PMID 18726076)
- the compound inhibits the reaction [metanil yellow results in decreased activity of CAT protein] (PMID 30738991)
- the compound inhibits the reaction [Potassium Dichromate results in decreased activity of CAT protein] (PMID 17822687, 23470461)
- the compound inhibits the reaction [Potassium Dichromate results in decreased expression of CAT mRNA] (PMID 23470461)
- the compound inhibits the reaction [sodium arsenite results in decreased activity of CAT protein] (PMID 20028703, 20122981, 23194016)
- the compound inhibits the reaction [sodium arsenite results in decreased expression of CAT protein] (PMID 19429265)
- the compound inhibits the reaction [sodium arsenite results in increased activity of CAT protein] (PMID 20876158)
- the compound inhibits the reaction [Sodium Benzoate results in decreased activity of CAT protein] (PMID 35187746)
- the compound inhibits the reaction [Sodium Fluoride results in decreased activity of CAT protein] (PMID 34089294)
- [[Sodium Selenite results in increased abundance of Selenium] which co-treated with the compound] inhibits the reaction [barium chloride results in decreased activity of CAT protein] (PMID 27941167)
- [Zinc co-treated with Vitamin E co-treated with the compound co-treated with sodium arsenite] results in increased activity of CAT protein (PMID 23619517)
- the compound inhibits the reaction [chromium hexavalent ion results in decreased expression of CCNA1 protein] (PMID 21621607)
- the compound inhibits the reaction [chromium hexavalent ion results in decreased expression of CCNB1 protein] (PMID 21621607)
- the compound inhibits the reaction [chromium hexavalent ion results in decreased expression of CCND1 protein] (PMID 21621607)
- the compound inhibits the reaction [chromium hexavalent ion results in decreased expression of CCND2 protein] (PMID 21621607)
- the compound inhibits the reaction [chromium hexavalent ion results in decreased expression of CCND3 protein] (PMID 21621607)
- the compound inhibits the reaction [chromium hexavalent ion results in decreased expression of CCNE2 protein] (PMID 21621607)
- [the compound co-treated with kojic acid co-treated with Diethylnitrosamine] results in increased expression of CCNG1 mRNA (PMID 18544905)
- [the compound co-treated with Vitamin E] inhibits the reaction [mono-(2-ethylhexyl)phthalate affects the localization of CDH2 protein] (PMID 29940330)
- the compound inhibits the reaction [chromium hexavalent ion results in decreased expression of CDK1 protein] (PMID 21621607)
- the compound inhibits the reaction [chromium hexavalent ion results in decreased expression of CDK2 protein] (PMID 21621607)
- the compound inhibits the reaction [chromium hexavalent ion results in decreased expression of CDK4 protein] (PMID 21621607)
- the compound inhibits the reaction [chromium hexavalent ion results in decreased expression of CDK6 protein] (PMID 21621607)
- the compound inhibits the reaction [Dibutyl Phthalate results in increased expression of CDKN1A mRNA] (PMID 28415704)
- the compound inhibits the reaction [Dibutyl Phthalate results in increased expression of CDKN1A protein] (PMID 28415704)
- the compound inhibits the reaction [potassium bromate results in increased expression of CDKN1A protein] (PMID 20067818)
- [INS1 protein co-treated with the compound] results in increased expression of CDKN1A mRNA (PMID 20400526)
- [the compound co-treated with kojic acid co-treated with Diethylnitrosamine] results in decreased expression of CDKN1B mRNA (PMID 18544905)
- the compound inhibits the reaction [chromium hexavalent ion results in increased expression of CDKN2A protein] (PMID 21621607)
- [the compound co-treated with alpha-Tocopherol] inhibits the reaction [sodium arsenite results in increased expression of CFB mRNA] (PMID 37704839)
- [the compound co-treated with alpha-Tocopherol co-treated with Acetylcysteine] results in increased expression of CHAT protein (PMID 25891525)
- Tobacco Smoke Pollution inhibits the reaction [[the compound co-treated with alpha-Tocopherol co-treated with Acetylcysteine] results in increased expression of CHAT protein] (PMID 25891525)
- the compound inhibits the reaction [[kojic acid co-treated with Diethylnitrosamine] results in increased expression of CHEK2 mRNA] (PMID 18544905)
- [the compound co-treated with Vitamin E] inhibits the reaction [Diethylhexyl Phthalate results in decreased expression of CTNNB1 protein] (PMID 30320191)
- [the compound co-treated with Vitamin E] inhibits the reaction [Diethylhexyl Phthalate results in increased expression of and affects the localization of CTNNB1 protein] (PMID 29940330)
- [the compound co-treated with Vitamin E] inhibits the reaction [mono-(2-ethylhexyl)phthalate affects the localization of CTNNB1 protein] (PMID 29940330)
- [ferulic acid co-treated with the compound] inhibits the reaction [Isoproterenol results in increased activity of CTSD protein] (PMID 17045618)
- the compound inhibits the reaction [Cadmium results in decreased expression of CYP11A1 mRNA] (PMID 15223132)
- the compound inhibits the reaction [Chlorodiphenyl (54% Chlorine) results in decreased activity of CYP11A1 protein] (PMID 16298753)
- the compound inhibits the reaction [Chlorodiphenyl (54% Chlorine) results in decreased expression of CYP11A1 mRNA] (PMID 17280759)
- [the compound co-treated with Sesame Oil] inhibits the reaction [abamectin results in increased expression of CYP2E1 protein] (PMID 31739238)
- the compound inhibits the reaction [abamectin results in increased expression of CYP2E1 protein] (PMID 31739238)
- the compound inhibits the reaction [Ethylene Chlorohydrin results in increased expression of CYP2E1 mRNA] (PMID 31585129)
- the compound inhibits the reaction [Ethylene Chlorohydrin results in increased expression of CYP2E1 protein] (PMID 31585129)
- [the compound co-treated with kojic acid co-treated with Diethylnitrosamine] results in decreased expression of DDIT3 mRNA (PMID 18544905)
- the compound inhibits the reaction [chromium hexavalent ion results in decreased expression of ESR1 mRNA] (PMID 18602937)
- the compound inhibits the reaction [chromium hexavalent ion results in decreased expression of ESR2 mRNA] (PMID 18602937)
- [the compound co-treated with alpha-Tocopherol] inhibits the reaction [sodium arsenite results in decreased expression of ETNK1 mRNA] (PMID 37704839)
- [the compound co-treated with alpha-Tocopherol] inhibits the reaction [sodium arsenite results in increased expression of FLT4 mRNA] (PMID 37704839)
- the compound inhibits the reaction [nitrofen results in decreased expression of FOXA2 protein] (PMID 16863852)
- the compound inhibits the reaction [Chlorodiphenyl (54% Chlorine) results in decreased expression of FSHB protein] (PMID 16248992, 17280759)
- the compound inhibits the reaction [chromium hexavalent ion results in increased expression of FSHB protein] (PMID 18602937)
- the compound inhibits the reaction [Potassium Dichromate results in increased expression of FSHB protein] (PMID 23470461)
- the compound inhibits the reaction [chromium hexavalent ion results in decreased expression of FSHR mRNA] (PMID 18602937)
- the compound inhibits the reaction [Potassium Dichromate results in decreased expression of FSHR mRNA] (PMID 23470461)
- the compound inhibits the reaction [Potassium Dichromate results in decreased expression of FSHR protein] (PMID 23470461)
- [the compound co-treated with alpha-Tocopherol] inhibits the reaction [sodium arsenite results in decreased expression of GABPA mRNA] (PMID 37704839)
- [the compound co-treated with kojic acid co-treated with Diethylnitrosamine] results in decreased expression of GADD45B mRNA (PMID 18544905)
- [ferulic acid co-treated with the compound] inhibits the reaction [Isoproterenol results in increased activity of GAL protein] (PMID 17045618)
- the compound inhibits the reaction [Ethylene Chlorohydrin results in increased expression of GCLC mRNA] (PMID 31585129)
- the compound inhibits the reaction [Ethylene Chlorohydrin results in increased expression of GCLC protein] (PMID 31585129)
- [beta-glycerophosphoric acid co-treated with the compound co-treated with Dexamethasone] affects the expression of GCLC mRNA (PMID 27028516)
- Hydrogen Peroxide affects the reaction [[beta-glycerophosphoric acid co-treated with the compound co-treated with Dexamethasone] affects the expression of GCLC mRNA] (PMID 27028516)
- Quercetin affects the reaction [Hydrogen Peroxide affects the reaction [[beta-glycerophosphoric acid co-treated with the compound co-treated with Dexamethasone] affects the expression of GCLC mRNA]] (PMID 27028516)
- [the compound co-treated with beta-glycerophosphoric acid] results in increased expression of GDF10 mRNA (PMID 15994055)
- the compound inhibits the reaction [Chlorodiphenyl (54% Chlorine) results in decreased activity of GGT1 protein] (PMID 16298753)
- the compound inhibits the reaction [chromium hexavalent ion results in decreased expression of GH1 protein] (PMID 18602937)
- [the compound co-treated with Vitamin E] inhibits the reaction [Diethylhexyl Phthalate results in decreased expression of GJA1 protein] (PMID 29940330)
- [the compound co-treated with Vitamin E] inhibits the reaction [mono-(2-ethylhexyl)phthalate results in decreased expression of GJA1 protein] (PMID 29940330)
- [alpha-Tocopherol co-treated with the compound] inhibits the reaction [sodium arsenite results in decreased expression of GLOD4 mRNA] (PMID 39325335)
- the compound inhibits the reaction [Potassium Dichromate results in decreased expression of GLRX mRNA] (PMID 23470461)
- [the compound co-treated with alpha-Tocopherol] inhibits the reaction [sodium arsenite results in decreased expression of GNG5-PS3 mRNA] (PMID 37704839)
- the compound inhibits the reaction [Cadmium Chloride results in increased secretion of GOT1 protein] (PMID 38284084)
- the compound inhibits the reaction [Carbon Tetrachloride results in increased expression of GOT1 protein] (PMID 30676168)
- the compound inhibits the reaction [metanil yellow results in increased activity of GOT1 protein] (PMID 30738991)
- [the compound co-treated with INS1 protein] results in decreased expression of GPD1 mRNA (PMID 20400526)
- [alpha-Tocopherol co-treated with the compound] inhibits the reaction [sodium arsenite results in increased expression of GPI mRNA] (PMID 39325335)
- the compound inhibits the reaction [Cadmium Chloride results in increased secretion of GPT protein] (PMID 38284084)
- the compound inhibits the reaction [Carbon Tetrachloride results in increased expression of GPT protein] (PMID 30676168)
- the compound inhibits the reaction [Cyclosporine results in increased activity of GPT protein] (PMID 19391111)
- the compound inhibits the reaction [Food Additives results in increased activity of GPT protein] (PMID 16758767)
- the compound inhibits the reaction [metanil yellow results in increased activity of GPT protein] (PMID 30738991)
- 2-aminoethoxydiphenyl borate inhibits the reaction [the compound inhibits the reaction [Dibutyl Phthalate results in decreased expression of GPX1 mRNA]] (PMID 32028152)
- [the compound co-treated with Vitamin E] inhibits the reaction [Diethylhexyl Phthalate results in increased expression of GPX1 protein] (PMID 29663635)
- the compound inhibits the reaction [Carbon Tetrachloride results in decreased activity of GPX1 protein] (PMID 30676168)
- the compound inhibits the reaction [Chlorodiphenyl (54% Chlorine) results in decreased activity of GPX1 protein] (PMID 16248992, 16298753)
- the compound inhibits the reaction [Dibutyl Phthalate results in decreased expression of GPX1 mRNA] (PMID 28415704, 32028152)
- 2-aminoethoxydiphenyl borate inhibits the reaction [the compound inhibits the reaction [Dibutyl Phthalate results in decreased expression of GR mRNA]] (PMID 32028152)
- the compound inhibits the reaction [Dibutyl Phthalate results in decreased expression of GR mRNA] (PMID 32028152)

Compound: Ascorbic Acid (MeSH D001205)
